Curated chemical-gene interactions, Comparative Toxicogenomics Database
Organism: Oncorhynchus mykiss

The compound results in decreased activity of protein:
- ABCB1 (PMID 11408081)

The compound results in decreased susceptibility to protein:
- IGF1 (PMID 11408079)

Compound: terics (MeSH C021754)
